EC 4.2.1.11: phosphopyruvate hydratase (part 1 of 2)

Other names: 2-phosphoglycerate dehydratase; enolase
Class: Lyases (EC 4.-.-.-) > Carbon-oxygen lyases (EC 4.2.-.-) > Hydro-lyases (EC 4.2.1.-)
Reaction catalysed:
- (2R)-2-phosphoglycerate = phosphoenolpyruvate + H2O
Rhea reactions: (2R)-2-phosphoglycerate = phosphoenolpyruvate + H2O (RHEA:10164)
Comments:
- Also acts on 3-phospho-D-erythronate.
Cofactors recorded on its proteins: Mg(2+) (914)
Pathways recorded on its proteins:
- Carbohydrate degradation; glycolysis; pyruvate from D-glyceraldehyde 3-phosphate (920)

Swiss-Prot proteins (920 in 878 organisms):
- Acaryochloris marina (strain MBIC 11017): eno (B0C9F0)
- Acetivibrio thermocellus (strain ATCC 27405 / DSM 1237 / JCM 9322 / NBRC 103400 / NCIMB 10682 / NRRL B-4536 / VPI 7372) (Clostridium thermocellum): eno (A3DBQ5)
- Acholeplasma laidlawii (strain PG-8A): eno (A9NF93)
- Acidiphilium cryptum (strain JF-5): eno (A5FUW3)
- Acidithiobacillus ferrooxidans (strain ATCC 23270 / DSM 14882 / CIP 104768 / NCIMB 8455) (Ferrobacillus ferrooxidans (strain ATCC 23270)): eno (B7J6R4)
- Acidithiobacillus ferrooxidans (strain ATCC 53993 / BNL-5-31) (Leptospirillum ferrooxidans (ATCC 53993)): eno (B5EPM7)
- Acidobacterium capsulatum (strain ATCC 51196 / DSM 11244 / BCRC 80197 / JCM 7670 / NBRC 15755 / NCIMB 13165 / 161): eno (C1F9E6)
- Acidothermus cellulolyticus (strain ATCC 43068 / DSM 8971 / 11B): eno (A0LW71)
- Acidovorax ebreus (strain TPSY) (Diaphorobacter sp. (strain TPSY)): eno (B9MEQ4)
- Acidovorax sp. (strain JS42): eno (A1W4R1)
- Acinetobacter baumannii (strain AB0057): eno (B7I918)
- Acinetobacter baumannii (strain AB307-0294): eno (B7H227)
- Acinetobacter baumannii (strain ACICU): eno (B2I2A5)
- Acinetobacter baumannii (strain ATCC 17978 / DSM 105126 / CIP 53.77 / LMG 1025 / NCDC KC755 / 5377): eno (A3M5Y1)
- Acinetobacter baumannii (strain AYE): eno (B0V677)
- Acinetobacter baumannii (strain SDF): eno (B0VQI4)
- Acinetobacter baylyi (strain ATCC 33305 / BD413 / ADP1): eno (Q6FAT9)
- Actinobacillus pleuropneumoniae serotype 3 (strain JL03): eno (B0BQ53)
- Actinobacillus pleuropneumoniae serotype 5b (strain L20): eno (A3N1B9)
- Actinobacillus pleuropneumoniae serotype 7 (strain AP76): eno (B3GY00)
- Actinobacillus succinogenes (strain ATCC 55618 / DSM 22257 / CCUG 43843 / 130Z): eno (A6VR00)
- Aeromonas hydrophila: eno (Q8GE63)
- Aeromonas hydrophila subsp. hydrophila (strain ATCC 7966 / DSM 30187 / BCRC 13018 / CCUG 14551 / JCM 1027 / KCTC 2358 / NCIMB 9240 / NCTC 8049): eno (A0KGH3)
- Aeromonas salmonicida (strain A449): eno (A4SRC1)
- Aeropyrum pernix (strain ATCC 700893 / DSM 11879 / JCM 9820 / NBRC 100138 / K1): eno (Q9Y927)
- Afipia carboxidovorans (strain ATCC 49405 / DSM 1227 / KCTC 32145 / OM5) (Oligotropha carboxidovorans): eno (B6JFY2)
- Agrobacterium fabrum (strain C58 / ATCC 33970) (Agrobacterium tumefaciens (strain C58)): eno (Q8UFH1)
- Albidiferax ferrireducens (strain ATCC BAA-621 / DSM 15236 / T118) (Rhodoferax ferrireducens): eno (Q21V37)
- Alcanivorax borkumensis (strain ATCC 700651 / DSM 11573 / NCIMB 13689 / SK2): eno (Q0VQD6)
- Aliarcobacter butzleri (strain RM4018) (Arcobacter butzleri): eno (A8EWY0)
- Aliivibrio fischeri (strain ATCC 700601 / ES114) (Vibrio fischeri): eno (Q5E326)
- Aliivibrio fischeri (strain MJ11) (Vibrio fischeri): eno (B5FAF9)
- Aliivibrio salmonicida (strain LFI1238) (Vibrio salmonicida (strain LFI1238)): eno (B6EKL8)
- Alkalilimnicola ehrlichii (strain ATCC BAA-1101 / DSM 17681 / MLHE-1): eno (Q0A7K4)
- Alkaliphilus metalliredigens (strain QYMF): eno (A6TU30)
- Alkaliphilus oremlandii (strain OhILAs) (Clostridium oremlandii (strain OhILAs)): eno (A8MFY2)
- Alligator mississippiensis (American alligator): Q9PVK2, P42897
- Alnus glutinosa (European alder) (Betula alnus var. glutinosa): PGH1 (Q43321)
- Alternaria alternata (Alternaria rot fungus) (Torula alternata): ENO (Q9HDT3)
- Alteromonas mediterranea (strain DSM 17117 / CIP 110805 / LMG 28347 / Deep ecotype): eno (B4RVU5)
- Amoebophilus asiaticus (strain 5a2): eno (B3EUH8)
- Anaeromyxobacter dehalogenans (strain 2CP-C): eno (Q2IID9)
- Anaeromyxobacter dehalogenans (strain ATCC BAA-258 / DSM 21875 / 2CP-1): eno (B8JAC4)
- Anaeromyxobacter sp. (strain Fw109-5): eno (A7HCC4)
- Anaeromyxobacter sp. (strain K): eno (B4UDM8)
- Anaplasma marginale (strain St. Maries): eno (Q5PAS6)
- Anaplasma phagocytophilum (strain HZ): eno (Q2GK24)
- Anas platyrhynchos (Mallard) (Anas boschas): ENO1 (P19140)
- Aquifex aeolicus (strain VF5): eno (O66778)
- Arabidopsis thaliana (Mouse-ear cress): ENO1 (Q9C9C4), ENO2 (P25696), ENO3 (Q9ZW34)
- Archaeoglobus fulgidus (strain ATCC 49558 / DSM 4304 / JCM 9628 / NBRC 100126 / VC-16): eno (O29133)
- Aromatoleum aromaticum (strain DSM 19018 / LMG 30748 / EbN1) (Azoarcus sp. (strain EbN1)): eno (Q5NZ69)
- Arthrobacter sp. (strain FB24): eno (A0JU21)
- Aspergillus fumigatus (strain ATCC MYA-4609 / CBS 101355 / FGSC A1100 / Af293) (Neosartorya fumigata): enoA (Q96X30)
- Aspergillus nidulans (strain FGSC A4 / ATCC 38163 / CBS 112.46 / NRRL 194 / M139) (Emericella nidulans): enoA (Q5B135)
- Aspergillus oryzae (strain ATCC 42149 / RIB 40) (Yellow koji mold): enoA (Q12560)
- Aster yellows witches'-broom phytoplasma (strain AYWB): eno (Q2NJ39)
- Azoarcus olearius: eno (A1K7F6)
- Azobacteroides pseudotrichonymphae genomovar. CFP2: eno (B6YQN5)
- Azorhizobium caulinodans (strain ATCC 43989 / DSM 5975 / JCM 20966 / LMG 6465 / NBRC 14845 / NCIMB 13405 / ORS 571): eno (A8IBF3)
- Bacillus anthracis: eno (Q81X78)
- Bacillus anthracis (strain A0248): eno (C3P0A3)
- Bacillus anthracis (strain CDC 684 / NRRL 3495): eno (C3LDI0)
- Bacillus cereus (strain 03BB102): eno (C1EZA0)
- Bacillus cereus (strain AH187): eno (B7HW52)
- Bacillus cereus (strain AH820): eno (B7JFG3)
- Bacillus cereus (strain ATCC 10987 / NRS 248): eno (Q72XY5)
- Bacillus cereus (strain ATCC 14579 / DSM 31 / CCUG 7414 / JCM 2152 / NBRC 15305 / NCIMB 9373 / NCTC 2599 / NRRL B-3711): eno (Q815K8)
- Bacillus cereus (strain B4264): eno (B7HED2)
- Bacillus cereus (strain G9842): eno (B7IP20)
- Bacillus cereus (strain Q1): eno (B9J4M4)
- Bacillus cereus (strain ZK / E33L): eno (Q631M2)
- Bacillus cytotoxicus (strain DSM 22905 / CIP 110041 / 391-98 / NVH 391-98): eno (A7GUR7)
- Bacillus licheniformis (strain ATCC 14580 / DSM 13 / JCM 2505 / CCUG 7422 / NBRC 12200 / NCIMB 9375 / NCTC 10341 / NRRL NRS-1264 / Gibson 46): eno (Q65EN2)
- Bacillus mycoides (strain KBAB4) (Bacillus weihenstephanensis): eno (A9VQ48)
- Bacillus pumilus (strain SAFR-032): eno (A8FHJ0)
- Bacillus subtilis (strain 168): eno (P37869)
- Bacillus thuringiensis (strain Al Hakam): eno (A0RKS3)
- Bacillus thuringiensis subsp. konkukian (strain 97-27): eno (Q6HBF3)
- Bacillus velezensis (strain DSM 23117 / BGSC 10A6 / LMG 26770 / FZB42) (Bacillus amyloliquefaciens subsp. plantarum): eno (A7Z8Y1)
- Bacteroides fragilis (strain ATCC 25285 / DSM 2151 / CCUG 4856 / JCM 11019 / LMG 10263 / NCTC 9343 / Onslow / VPI 2553 / EN-2): eno (Q5LG64)
- Bacteroides fragilis (strain YCH46): eno (Q8KNX9)
- Bacteroides thetaiotaomicron (strain ATCC 29148 / DSM 2079 / JCM 5827 / CCUG 10774 / NCTC 10582 / VPI-5482 / E50): eno (Q89Z05)
- Bartonella bacilliformis (strain ATCC 35685 / KC583 / Herrer 020/F12,63): eno (A1US94)
- Bartonella henselae (strain ATCC 49882 / DSM 28221 / CCUG 30454 / Houston 1) (Rochalimaea henselae): eno (Q8L202)
- Bartonella quintana (strain Toulouse) (Rochalimaea quintana): eno (Q6G173)
- Bartonella tribocorum (strain DSM 28219 / CCUG 45778 / CIP 105476 / IBS 506): eno (A9IS50)
- Baumannia cicadellinicola subsp. Homalodisca coagulata: eno (Q1LTN8)
- Bdellovibrio bacteriovorus (strain ATCC 15356 / DSM 50701 / NCIMB 9529 / HD100): eno (Q6MPQ2)
- Beijerinckia indica subsp. indica (strain ATCC 9039 / DSM 1715 / NCIMB 8712): eno (B2IKR4)
- Beutenbergia cavernae (strain ATCC BAA-8 / DSM 12333 / CCUG 43141 / JCM 11478 / NBRC 16432 / NCIMB 13614 / HKI 0122): eno (C5C093)
- Bifidobacterium adolescentis (strain ATCC 15703 / DSM 20083 / NCTC 11814 / E194a): eno (A1A143)
- Bifidobacterium animalis subsp. lactis (strain AD011): eno (B8DTI9)
- Bifidobacterium longum (strain DJO10A): eno (B3DSV2)
- Bifidobacterium longum (strain NCC 2705): eno (Q8G5I9)
- Bifidobacterium longum subsp. infantis (strain ATCC 15697 / DSM 20088 / JCM 1222 / NCTC 11817 / S12): eno (B7GTK2)
- Blochmanniella floridana: eno (Q7VQH3)
- Blochmanniella pennsylvanica (strain BPEN): eno (Q493N5)
- Bordetella avium (strain 197N): eno (Q2L088)
- Bordetella bronchiseptica (strain ATCC BAA-588 / NCTC 13252 / RB50) (Alcaligenes bronchisepticus): eno (Q7WD75)
- Bordetella parapertussis (strain 12822 / ATCC BAA-587 / NCTC 13253): eno (Q7W5N9)
- Bordetella pertussis (strain Tohama I / ATCC BAA-589 / NCTC 13251): eno (Q7VW79)
- Bordetella petrii (strain ATCC BAA-461 / DSM 12804 / CCUG 43448 / CIP 107267 / Se-1111R): eno (A9IIP8)
- Borrelia duttonii (strain Ly): eno (B5RLS2)
- Borrelia garinii subsp. bavariensis (strain ATCC BAA-2496 / DSM 23469 / PBi) (Borreliella bavariensis): eno (Q661T0)
- Borrelia hermsii (strain HS1 / DAH): eno (B2S044)
- Borrelia recurrentis (strain A1): eno (B5RRF1)
- Borreliella afzelii (strain PKo) (Borrelia afzelii): eno (Q0SNH5)
- Borreliella burgdorferi (strain ATCC 35210 / DSM 4680 / CIP 102532 / B31) (Borrelia burgdorferi): eno (O51312)
- Borreliella burgdorferi (strain ZS7) (Borrelia burgdorferi): eno (B7J1R2)
- Bos taurus (Bovine): ENO1 (Q9XSJ4), ENO3 (Q3ZC09)
- Bradyrhizobium diazoefficiens (strain JCM 10833 / BCRC 13528 / IAM 13628 / NBRC 14792 / USDA 110): eno (Q89KV6)
- Bradyrhizobium sp. (strain BTAi1 / ATCC BAA-1182): eno (A5EK13)
- Bradyrhizobium sp. (strain ORS 278): eno (A4YVC0)
- Brevibacillus brevis (strain 47 / JCM 6285 / NBRC 100599): eno (C0Z6L3)
- Brucella abortus (strain 2308): eno (Q2YPV0)
- Brucella abortus (strain S19): eno (B2S5Y3)
- Brucella abortus biovar 1 (strain 9-941): eno (Q57D07)
- Brucella anthropi (strain ATCC 49188 / DSM 6882 / CCUG 24695 / JCM 21032 / LMG 3331 / NBRC 15819 / NCTC 12168 / Alc 37) (Ochrobactrum anthropi): eno (A6X0L8)
- Brucella canis (strain ATCC 23365 / NCTC 10854 / RM-666): eno (A9M5E5)
- Brucella melitensis biotype 1 (strain ATCC 23456 / CCUG 17765 / NCTC 10094 / 16M): eno (Q8YHF0)
- Brucella melitensis biotype 2 (strain ATCC 23457): eno (C0RJA3)
- Brucella ovis (strain ATCC 25840 / 63/290 / NCTC 10512): eno (A5VQQ7)
- Brucella suis (strain ATCC 23445 / NCTC 10510): eno (B0CGT2)
- Brucella suis biovar 1 (strain 1330): eno (Q8G0G3)
- Buchnera aphidicola subsp. Acyrthosiphon pisum (strain 5A): eno (B8D9J5)
- Buchnera aphidicola subsp. Acyrthosiphon pisum (strain APS) (Acyrthosiphon pisum symbiotic bacterium): eno (P57492)
- Buchnera aphidicola subsp. Acyrthosiphon pisum (strain Tuc7): eno (B8D7U7)
- Buchnera aphidicola subsp. Baizongia pistaciae (strain Bp): eno (P59566)
- Buchnera aphidicola subsp. Cinara cedri (strain Cc): eno (Q057H3)
- Buchnera aphidicola subsp. Schizaphis graminum (strain Sg): eno (Q8K9E0)
- Burkholderia ambifaria (strain ATCC BAA-244 / DSM 16087 / CCUG 44356 / LMG 19182 / AMMD) (Burkholderia cepacia (strain AMMD)): eno (Q0BDS3)
- Burkholderia ambifaria (strain MC40-6): eno (B1YT09)
- Burkholderia cenocepacia (strain ATCC BAA-245 / DSM 16553 / LMG 16656 / NCTC 13227 / J2315 / CF5610) (Burkholderia cepacia (strain J2315)): eno (B4EDA1)
- Burkholderia cenocepacia (strain HI2424): eno (A0K8N1)
- Burkholderia lata (strain ATCC 17760 / DSM 23089 / LMG 22485 / NCIMB 9086 / R18194 / 383): eno (Q39EV9)
- Burkholderia mallei (strain ATCC 23344): eno (Q62J10)
- Burkholderia mallei (strain NCTC 10229): eno (A2SAU7)
- Burkholderia mallei (strain NCTC 10247): eno (A3ML77)
- Burkholderia mallei (strain SAVP1): eno (A1V5K2)
- Burkholderia multivorans (strain ATCC 17616 / 249): eno (A9AGW2)
- Burkholderia orbicola (strain AU 1054): eno (Q1BHS0)
- Burkholderia orbicola (strain MC0-3): eno (B1JUY6)
- Burkholderia pseudomallei (strain 1106a): eno (A3NX13)
- Burkholderia pseudomallei (strain 1710b): eno (Q3JQQ6)
- Burkholderia pseudomallei (strain 668): eno (A3NB82)
- Burkholderia pseudomallei (strain K96243): eno (Q63SQ0)
- Burkholderia thailandensis (strain ATCC 700388 / DSM 13276 / CCUG 48851 / CIP 106301 / E264): eno (Q2SXC5)
- Burkholderia vietnamiensis (strain G4 / LMG 22486) (Burkholderia cepacia (strain R1808)): eno (A4JFY5)
- Caenorhabditis elegans: enol-1 (Q27527)
- Caldanaerobacter subterraneus subsp. tengcongensis (strain DSM 15242 / JCM 11007 / NBRC 100824 / MB4) (Thermoanaerobacter tengcongensis): eno (Q8R967)
- Caldicellulosiruptor bescii (strain ATCC BAA-1888 / DSM 6725 / KCTC 15123 / Z-1320) (Anaerocellum thermophilum): eno (B9MS47)
- Caldicellulosiruptor saccharolyticus (strain ATCC 43494 / DSM 8903 / Tp8T 6331): eno (A4XKV0)
- Campylobacter concisus (strain 13826): eno (A7ZFN1)
- Campylobacter curvus (strain 525.92): eno (A7H0M5)
- Campylobacter fetus: eno (O30885)
- Campylobacter fetus subsp. fetus (strain 82-40): eno (A0RMH2)
- Campylobacter hominis (strain ATCC BAA-381 / DSM 21671 / CCUG 45161 / LMG 19568 / NCTC 13146 / CH001A): eno (A7I455)
- Campylobacter jejuni (strain RM1221): eno (Q5HSC1)
- Campylobacter jejuni subsp. doylei (strain ATCC BAA-1458 / RM4099 / 269.97): eno (A7H622)
- Campylobacter jejuni subsp. jejuni serotype O:2 (strain ATCC 700819 / NCTC 11168): eno (P42448)
- Campylobacter jejuni subsp. jejuni serotype O:23/36 (strain 81-176): eno (A1W1S4)
- Campylobacter jejuni subsp. jejuni serotype O:6 (strain 81116 / NCTC 11828): eno (A8FNY3)
- Campylobacter lari (strain RM2100 / D67 / ATCC BAA-1060): eno (B9KEN0)
- Candida albicans (strain SC5314 / ATCC MYA-2876) (Yeast): ENO1 (P30575)
- Candida glabrata (strain ATCC 2001 / BCRC 20586 / JCM 3761 / NBRC 0622 / NRRL Y-65 / CBS 138) (Yeast) (Nakaseomyces glabratus): ENO1 (Q6FTW6), ENO2 (Q6FQY4)
- Carboxydothermus hydrogenoformans (strain ATCC BAA-161 / DSM 6008 / Z-2901): eno (Q3AFC8)
- Caulobacter sp. (strain K31): eno (B0SYX8)
- Caulobacter vibrioides (strain ATCC 19089 / CIP 103742 / CB 15) (Caulobacter crescentus): eno (Q9A7J9)
- Caulobacter vibrioides (strain NA1000 / CB15N) (Caulobacter crescentus): eno (B8GW68)
- Cellvibrio japonicus (strain Ueda107) (Pseudomonas fluorescens subsp. cellulosa): eno (B3PJB3)
- Cereibacter sphaeroides (strain ATCC 17023 / DSM 158 / JCM 6121 / CCUG 31486 / LMG 2827 / NBRC 12203 / NCIMB 8253 / ATH 2.4.1.) (Rhodobacter sphaeroides): eno (Q3J3H9)
- Cereibacter sphaeroides (strain ATCC 17025 / ATH 2.4.3) (Rhodobacter sphaeroides): eno (A4WR18)
- Cereibacter sphaeroides (strain ATCC 17029 / ATH 2.4.9) (Rhodobacter sphaeroides): eno (A3PIV3)
- Cereibacter sphaeroides (strain KD131 / KCTC 12085) (Rhodobacter sphaeroides): eno (B9KQU4)
- Chelativorans sp. (strain BNC1): eno (Q11HU8)
- Chlamydia abortus (strain DSM 27085 / S26/3) (Chlamydophila abortus): eno (Q5L4S5)
- Chlamydia caviae (strain ATCC VR-813 / DSM 19441 / 03DC25 / GPIC) (Chlamydophila caviae): eno (Q821H7)
- Chlamydia felis (strain Fe/C-56) (Chlamydophila felis): eno (Q256G5)
- Chlamydia muridarum (strain MoPn / Nigg): eno (Q9PJF3)
- Chlamydia pneumoniae (Chlamydophila pneumoniae): eno (Q9Z7A6)
- Chlamydia trachomatis serovar A (strain ATCC VR-571B / DSM 19440 / HAR-13): eno (Q3KLB0)
- Chlamydia trachomatis serovar D (strain ATCC VR-885 / DSM 19411 / UW-3/Cx): eno (O84591)
- Chlamydia trachomatis serovar L2 (strain ATCC VR-902B / DSM 19102 / 434/Bu): eno (B0B8G1)
- Chlamydia trachomatis serovar L2b (strain UCH-1/proctitis): eno (B0BA40)
- Chlamydomonas reinhardtii (Chlamydomonas smithii): ENO (P31683)
- Chlorobaculum parvum (strain DSM 263 / NCIMB 8327) (Chlorobium vibrioforme subsp. thiosulfatophilum): eno (B3QQT2)
- Chlorobaculum tepidum (strain ATCC 49652 / DSM 12025 / NBRC 103806 / TLS) (Chlorobium tepidum): eno1 (Q8KB35), eno2 (Q8KG25)
- Chlorobium chlorochromatii (strain CaD3): eno (Q3ATQ5)
- Chlorobium limicola (strain DSM 245 / NBRC 103803 / 6330): eno (B3EEQ2)
- Chlorobium luteolum (strain DSM 273 / BCRC 81028 / 2530) (Pelodictyon luteolum): eno (Q3B1G7)
- Chlorobium phaeobacteroides (strain BS1): eno (B3EL51)
- Chlorobium phaeobacteroides (strain DSM 266 / SMG 266 / 2430): eno (A1BD13)
- Chlorobium phaeovibrioides (strain DSM 265 / 1930) (Prosthecochloris vibrioformis (strain DSM 265)): eno (A4SGL6)
- Chloroflexus aggregans (strain MD-66 / DSM 9485): eno (B8GAX5)
- Chloroflexus aurantiacus (strain ATCC 29366 / DSM 635 / J-10-fl): eno (A9WCM4)
- Chloroherpeton thalassium (strain ATCC 35110 / GB-78): eno (B3QXY4)
- Christiangramia forsetii (strain DSM 17595 / CGMCC 1.15422 / KT0803) (Gramella forsetii): eno (A0M568)
- Chromohalobacter israelensis (strain ATCC BAA-138 / DSM 3043 / CIP 106854 / NCIMB 13768 / 1H11) (Chromohalobacter salexigens): eno (Q1QZX7)
- Citrifermentans bemidjiense (strain ATCC BAA-1014 / DSM 16622 / JCM 12645 / Bem) (Geobacter bemidjiensis): eno (B5EGF2)
- Cladosporium herbarum (Davidiella tassiana): ENO (P42040)
- Clavibacter michiganensis subsp. michiganensis (strain NCPPB 382): eno (A5CTA8)
- Clavibacter sepedonicus (Clavibacter michiganensis subsp. sepedonicus): eno (B0RH60)
- Clostridioides difficile (Peptoclostridium difficile): Q7M0V7
- Clostridioides difficile (strain 630) (Peptoclostridium difficile): eno (Q181T5)
- Clostridium acetobutylicum (strain ATCC 824 / DSM 792 / JCM 1419 / IAM 19013 / LMG 5710 / NBRC 13948 / NRRL B-527 / VKM B-1787 / 2291 / W): eno (Q97L52)
- Clostridium beijerinckii (strain ATCC 51743 / NCIMB 8052) (Clostridium acetobutylicum): eno (A6LR09)
- Clostridium botulinum (strain 657 / Type Ba4): eno (C3KZ49)
- Clostridium botulinum (strain ATCC 19397 / Type A): eno (A7FQP0)
- Clostridium botulinum (strain Alaska E43 / Type E3): eno (B2UY16)
- Clostridium botulinum (strain Eklund 17B / Type B): eno (B2TPW4)
- Clostridium botulinum (strain Kyoto / Type A2): eno (C1FQW6)
- Clostridium botulinum (strain Langeland / NCTC 10281 / Type F): eno (A7G9Y3)
- Clostridium botulinum (strain Loch Maree / Type A3): eno (B1KTJ8)
- Clostridium botulinum (strain Okra / Type B1): eno (B1IDB9)
- Clostridium kluyveri (strain ATCC 8527 / DSM 555 / NBRC 12016 / NCIMB 10680 / K1): eno (A5N2N5)
- Clostridium kluyveri (strain NBRC 12016): eno (B9E6B1)
- Clostridium novyi (strain NT): eno (A0PYP4)
- Clostridium perfringens (strain 13 / Type A): eno (Q8XKU4)
- Clostridium perfringens (strain ATCC 13124 / DSM 756 / JCM 1290 / NCIMB 6125 / NCTC 8237 / Type A): eno (Q0TQZ2)
- Clostridium perfringens (strain SM101 / Type A): eno (Q0STE0)
- Clostridium tetani (strain Massachusetts / E88): eno (Q898R0)
- Cochliobolus lunatus (Filamentous fungus) (Curvularia lunata): Q96VP4
- Colwellia psychrerythraea (strain 34H / ATCC BAA-681) (Vibrio psychroerythus): eno (Q47WR1)
- Corynebacterium aurimucosum (strain ATCC 700975 / DSM 44827 / CIP 107346 / CN-1) (Corynebacterium nigricans): eno (C3PFA7)
- Corynebacterium diphtheriae (strain ATCC 700971 / NCTC 13129 / Biotype gravis): eno (Q6NI61)
- Corynebacterium efficiens (strain DSM 44549 / YS-314 / AJ 12310 / JCM 11189 / NBRC 100395): eno (Q8FQS7)
- Corynebacterium glutamicum (strain ATCC 13032 / DSM 20300 / JCM 1318 / BCRC 11384 / CCUG 27702 / LMG 3730 / NBRC 12168 / NCIMB 10025 / NRRL B-2784 / 534): eno (Q8NRS1)
- Corynebacterium glutamicum (strain R): eno (A4QCV0)
- Corynebacterium jeikeium (strain K411): eno (Q4JU51)
- Corynebacterium kroppenstedtii (strain DSM 44385 / JCM 11950 / CIP 105744 / CCUG 35717): eno (C4LHL7)
- Corynebacterium urealyticum (strain ATCC 43042 / DSM 7109): eno (B1VFL0)
- Coxiella burnetii (strain CbuG_Q212) (Coxiella burnetii (strain Q212)): eno (B6J3X4)
- Coxiella burnetii (strain CbuK_Q154) (Coxiella burnetii (strain Q154)): eno (B6J4X4)
- Coxiella burnetii (strain Dugway 5J108-111): eno (A9KDH7)
- Coxiella burnetii (strain RSA 331 / Henzerling II): eno (A9N9U9)
- Coxiella burnetii (strain RSA 493 / Nine Mile phase I): eno (Q83B44)
- Cronobacter sakazakii (strain ATCC BAA-894) (Enterobacter sakazakii): eno (A7MQZ0)
- Cryphonectria parasitica (Chestnut blight fungus) (Endothia parasitica): ENO1 (Q6RG04)
- Cunninghamella elegans: O74286
- Cupriavidus metallidurans (strain ATCC 43123 / DSM 2839 / NBRC 102507 / CH34) (Ralstonia metallidurans): eno1 (Q1LPI5), eno2 (Q1LP64)
- Cupriavidus necator (strain ATCC 17699 / DSM 428 / KCTC 22496 / NCIMB 10442 / H16 / Stanier 337) (Ralstonia eutropha): eno (Q0KCE2)
- Cupriavidus pinatubonensis (strain JMP 134 / LMG 1197) (Cupriavidus necator (strain JMP 134)): eno (Q473G4)
- Cupriavidus taiwanensis (strain DSM 17343 / BCRC 17206 / CCUG 44338 / CIP 107171 / LMG 19424 / R1) (Ralstonia taiwanensis (strain LMG 19424)): eno (B3R499)
- Cutibacterium acnes (strain DSM 16379 / KPA171202) (Propionibacterium acnes): eno (Q6AAB8)
- Cyanothece sp. (strain PCC 7425 / ATCC 29141): eno (B8HQY9)
- Cytophaga hutchinsonii (strain ATCC 33406 / DSM 1761 / CIP 103989 / NBRC 15051 / NCIMB 9469 / D465): eno (Q11QE1)
- Danio rerio (Zebrafish) (Brachydanio rerio): eno4 (Q08BC6)
- Debaryomyces hansenii (strain ATCC 36239 / CBS 767 / BCRC 21394 / JCM 1990 / NBRC 0083 / IGC 2968) (Yeast) (Torulaspora hansenii): ENO1 (Q6BTB1), ENO2 (Q6BI20)
- Dechloromonas aromatica (strain RCB): eno (Q47DI1)
- Dehalococcoides mccartyi (strain ATCC BAA-2100 / JCM 16839 / KCTC 5957 / BAV1): eno (A5FRM5)
- Dehalococcoides mccartyi (strain ATCC BAA-2266 / KCTC 15142 / 195) (Dehalococcoides ethenogenes (strain 195)): eno (Q3Z8W4)
- Dehalococcoides mccartyi (strain CBDB1): eno (Q3ZX11)
- Deinococcus deserti (strain DSM 17065 / CIP 109153 / LMG 22923 / VCD115): eno (C1CXJ3)
- Deinococcus geothermalis (strain DSM 11300 / CIP 105573 / AG-3a): eno (Q1J2H6)
- Deinococcus radiodurans (strain ATCC 13939 / DSM 20539 / JCM 16871 / CCUG 27074 / LMG 4051 / NBRC 15346 / NCIMB 9279 / VKM B-1422 / R1): eno (Q9RR60)
- Desulfatibacillum aliphaticivorans: eno (B8FKT4)
- Desulfitobacterium hafniense (strain Y51): eno1 (Q24YW4), eno2 (Q24MW5)
- Desulforapulum autotrophicum (strain ATCC 43914 / DSM 3382 / VKM B-1955 / HRM2) (Desulfobacterium autotrophicum): eno (C0QI43)
- Desulfosudis oleivorans (strain DSM 6200 / JCM 39069 / Hxd3) (Desulfococcus oleovorans): eno (A8ZSY5)
- Desulfotalea psychrophila (strain LSv54 / DSM 12343): eno (Q6AM97)
- Desulfovibrio desulfuricans (strain ATCC 27774 / DSM 6949 / MB): eno (B8J467)
- Dichelobacter nodosus (strain VCS1703A): eno (A5EW24)
- Dictyoglomus thermophilum (strain ATCC 35947 / DSM 3960 / H-6-12): eno (B5YF30)
- Dictyoglomus turgidum (strain DSM 6724 / Z-1310): eno (B8E0W1)
- Dictyostelium discoideum (Social amoeba): enoA (Q54RK5), enoB (Q55F83)
- Dinoroseobacter shibae (strain DSM 16493 / NCIMB 14021 / DFL 12): eno (A8LQL4)
- Doryteuthis pealeii (Longfin inshore squid) (Loligo pealeii): O02654
- Drosophila melanogaster (Fruit fly): Eno (P15007)
- Ectopseudomonas mendocina (strain ymp) (Pseudomonas mendocina): eno (A4XWS1)
- Edwardsiella ictaluri (strain 93-146): eno (C5B8X2)
- Ehrlichia canis (strain Jake): eno (Q3YRX9)
- Ehrlichia chaffeensis (strain ATCC CRL-10679 / Arkansas): eno (Q2GGS6)
- Ehrlichia ruminantium (strain Gardel): eno (Q5FH95)
- Ehrlichia ruminantium (strain Welgevonden): eno (Q5HB46)
- Ehrlichia sennetsu (strain ATCC VR-367 / Miyayama) (Neorickettsia sennetsu): eno (Q2GD37)
- Eimeria tenella (Coccidian parasite): ENO (Q967Y8)
- Elusimicrobium minutum (strain Pei191): eno (B2KBA5)
- Endomicrobium trichonymphae: eno (B1GYL7)
- Entamoeba histolytica (strain ATCC 30459 / HM-1:IMSS / ABRM): ENO (P51555)
- Enterobacter sp. (strain 638): eno (A4WDW7)
- Enterococcus faecalis (strain ATCC 700802 / V583): eno (P0DM31)
- Enterococcus faecalis (strain TX4000 / JH2-2): eno (E6ER18)
- Enterococcus hirae: eno (Q8GR70)
- Eremothecium gossypii (strain ATCC 10895 / CBS 109.51 / FGSC 9923 / NRRL Y-1056) (Yeast) (Ashbya gossypii): ENO (Q756H2)
- Erwinia tasmaniensis (strain DSM 17950 / CFBP 7177 / CIP 109463 / NCPPB 4357 / Et1/99): eno (B2VFY8)
- Erythrobacter litoralis (strain HTCC2594): eno (Q2NAQ1)
- Escherichia coli (strain 55989 / EAEC): eno (B7LEJ8)
- Escherichia coli (strain ATCC 8739 / DSM 1576 / NBRC 3972 / NCIMB 8545 / WDCM 00012 / Crooks): eno (B1IU62)
- Escherichia coli (strain K12 / DH10B): eno (B1XDI9)
- Escherichia coli (strain K12 / MC4100 / BW2952): eno (C4ZZT2)
- Escherichia coli (strain K12): eno (P0A6P9)
- Escherichia coli (strain SE11): eno (B6I6H5)
- Escherichia coli (strain SMS-3-5 / SECEC): eno (B1LQB2)
- Escherichia coli (strain UTI89 / UPEC): eno (Q1R7R4)
- Escherichia coli O127:H6 (strain E2348/69 / EPEC): eno (B7UHJ5)
- Escherichia coli O139:H28 (strain E24377A / ETEC): eno (A7ZQM2)
- Escherichia coli O157:H7: eno (P0A6Q1)
- Escherichia coli O157:H7 (strain EC4115 / EHEC): eno (B5Z3E3)
- Escherichia coli O17:K52:H18 (strain UMN026 / ExPEC): eno (B7N715)
- Escherichia coli O1:K1 / APEC: eno (A1AEW7)
- Escherichia coli O45:K1 (strain S88 / ExPEC): eno (B7MLA0)
- Escherichia coli O6:H1 (strain CFT073 / ATCC 700928 / UPEC): eno (P0A6Q0)
- Escherichia coli O6:K15:H31 (strain 536 / UPEC): eno (Q0TE80)
- Escherichia coli O7:K1 (strain IAI39 / ExPEC): eno (B7NV69)
- Escherichia coli O8 (strain IAI1): eno (B7LXJ5)
- Escherichia coli O81 (strain ED1a): eno (B7MZ75)
- Escherichia coli O9:H4 (strain HS): eno (A8A3R4)
- Escherichia fergusonii (strain ATCC 35469 / DSM 13698 / CCUG 18766 / IAM 14443 / JCM 21226 / LMG 7866 / NBRC 102419 / NCTC 12128 / CDC 0568-73): eno (B7LWP5)
- Exiguobacterium artemiae (strain DSM 17290 / CCUG 55495 / CIP 109462 / JCM 13490 / 255-15) (Exiguobacterium sibiricum): eno (B1YLD8)
- Exiguobacterium sp. (strain ATCC BAA-1283 / AT1b): eno (C4L5H4)
- Fasciola hepatica (Liver fluke): ENO (Q27655)
- Fervidobacterium nodosum (strain ATCC 35602 / DSM 5306 / Rt17-B1): eno (A7HNS8)
- Finegoldia magna (strain ATCC 29328 / DSM 20472 / WAL 2508) (Peptostreptococcus magnus): eno (B0S1G7)
- Flavobacterium johnsoniae (strain ATCC 17061 / DSM 2064 / JCM 8514 / BCRC 14874 / CCUG 350202 / NBRC 14942 / NCIMB 11054 / UW101) (Cytophaga johnsonae): eno (A5FN12)
- Flavobacterium psychrophilum (strain ATCC 49511 / DSM 21280 / CIP 103535 / JIP02/86): eno (A6GZ69)
- Francisella tularensis subsp. holarctica (strain LVS): eno (Q2A278)
- Francisella tularensis subsp. holarctica (strain OSU18): eno (Q0BKV1)
- Francisella tularensis subsp. novicida (strain ATCC 15482 / CCUG 33449 / U112): eno (A0Q5J9)
- Francisella tularensis subsp. tularensis (strain FSC 198): eno (Q14IC0)
- Francisella tularensis subsp. tularensis (strain SCHU S4 / Schu 4): eno (Q5NGW8)
- Frankia alni (strain DSM 45986 / CECT 9034 / ACN14a): eno (Q0RCG8)
- Frankia casuarinae (strain DSM 45818 / CECT 9043 / HFP020203 / CcI3): eno (Q2J619)
- Fusobacterium nucleatum subsp. nucleatum (strain ATCC 25586 / DSM 15643 / BCRC 10681 / CIP 101130 / JCM 8532 / KCTC 2640 / LMG 13131 / VPI 4355): eno (Q8RI55)
- Gadus morhua (Atlantic cod): ENO3 (B3A0L6)
- Gallus gallus (Chicken): ENO1 (P51913), ENO3 (P07322), ENO2 (O57391)
- Gemmatimonas aurantiaca (strain DSM 14586 / JCM 11422 / NBRC 100505 / T-27): eno (C1A7Y3)
- Geobacillus kaustophilus (strain HTA426): eno (Q5KVE7)
- Geobacillus sp. (strain WCH70): eno (C5D7M1)
- Geobacillus thermodenitrificans (strain NG80-2): eno (A4ISP4)
- Geobacter metallireducens (strain ATCC 53774 / DSM 7210 / GS-15): eno (Q39T27)
- Geobacter sp. (strain M21): eno (C6E471)
- Geobacter sulfurreducens (strain ATCC 51573 / DSM 12127 / PCA): eno (Q74AR6)
- Geotalea daltonii (strain DSM 22248 / JCM 15807 / FRC-32) (Geobacter daltonii): eno (B9M3M1)
- Geotalea uraniireducens (strain Rf4) (Geobacter uraniireducens): eno (A5GEW5)
- Gillisella ampelina (strain ATCC BAA-846 / DSM 112012 / S4) (Agrobacterium vitis): eno (B9JW75)
- Glaesserella parasuis serovar 5 (strain SH0165) (Haemophilus parasuis): eno (B8F8L5)
- Gloeobacter violaceus (strain ATCC 29082 / PCC 7421): eno (Q7NIR1)
- Gloeothece citriformis (strain PCC 7424) (Cyanothece sp. (strain PCC 7424)): eno (B7KL24)
- Gluconacetobacter diazotrophicus (strain ATCC 49037 / DSM 5601 / CCUG 37298 / CIP 103539 / LMG 7603 / PAl5): eno (A9HJ75)
- Gluconobacter oxydans (strain 621H) (Gluconobacter suboxydans): eno (Q5FNN5)
- Granulibacter bethesdensis (strain ATCC BAA-1260 / CGDNIH1): eno (Q0BSX3)
- Haemophilus ducreyi (strain 35000HP / ATCC 700724): eno (Q7VNM6)
- Haemophilus influenzae (strain 86-028NP): eno (Q4QLX6)
- Haemophilus influenzae (strain ATCC 51907 / DSM 11121 / KW20 / Rd): eno (P43806)
- Haemophilus influenzae (strain PittEE): eno (A5UDD6)
- Haemophilus influenzae (strain PittGG): eno (A5UI73)
- Hahella chejuensis (strain KCTC 2396): eno (Q2SKX0)
- Halalkalibacterium halodurans (strain ATCC BAA-125 / DSM 18197 / FERM 7344 / JCM 9153 / C-125) (Bacillus halodurans): eno (Q9K717)
- Haloarcula marismortui (strain ATCC 43049 / DSM 3752 / JCM 8966 / VKM B-1809) (Halobacterium marismortui): eno (P29201)
- Halobacterium salinarum (strain ATCC 29341 / DSM 671 / R1): eno (B0R4Y8)
- Halobacterium salinarum (strain ATCC 700922 / JCM 11081 / NRC-1) (Halobacterium halobium): eno (Q9HQI9)
- Haloquadratum walsbyi (strain DSM 16790 / HBSQ001): eno (Q18G62)
- Halorhodospira halophila (strain DSM 244 / SL1) (Ectothiorhodospira halophila (strain DSM 244 / SL1)): eno (A1WWZ2)
- Halorubrum lacusprofundi (strain ATCC 49239 / DSM 5036 / JCM 8891 / ACAM 34): eno (B9LPW6)
- Hamiltonella defensa subsp. Acyrthosiphon pisum (strain 5AT): eno (C4K4K1)
- Helicobacter acinonychis (strain Sheeba): eno (Q17YV0)
- Helicobacter hepaticus (strain ATCC 51449 / 3B1): eno (Q7VIH4)
- Helicobacter pylori (strain ATCC 700392 / 26695) (Campylobacter pylori): eno (P48285)
- Helicobacter pylori (strain DSM 105292 / G27): eno (B5Z9S9)
- Helicobacter pylori (strain HPAG1): eno (Q1CV03)
- Helicobacter pylori (strain J99 / ATCC 700824) (Campylobacter pylori J99): eno (Q9ZMS6)
- Helicobacter pylori (strain P12): eno (B6JPQ2)
- Helicobacter pylori (strain Shi470): eno (B2URY4)
- Herminiimonas arsenicoxydans: eno (A4G737)
- Hevea brasiliensis (Para rubber tree) (Siphonia brasiliensis): ENO1 (Q9LEJ0), ENO2 (Q9LEI9)
- Histophilus somni (strain 129Pt) (Haemophilus somnus): eno (Q0I1Z1)
- Histophilus somni (strain 2336) (Haemophilus somnus): eno (B0UV89)
- Homarus gammarus (European lobster) (Homarus vulgaris): P56252
- Homo sapiens (Human): ENO4 (A6NNW6), ENO1 (P06733), ENO3 (P13929), ENO2 (P09104)
- Hydrogenobaculum sp. (strain Y04AAS1): eno (B4U9X7)
- Hydrogenovibrio crunogenus (strain DSM 25203 / XCL-2) (Thiomicrospira crunogena): eno (Q31G68)
- Hyphomonas neptunium (strain ATCC 15444): eno (Q0C0R3)
- Idiomarina loihiensis (strain ATCC BAA-735 / DSM 15497 / L2-TR): eno (Q5R143)
- Imperata cylindrica (Cogon grass): P84208
- Jannaschia sp. (strain CCS1): eno (Q28RE8)
- Janthinobacterium sp. (strain Marseille) (Minibacterium massiliensis): eno (A6SXG3)
- Kineococcus radiotolerans (strain ATCC BAA-149 / DSM 14245 / SRS30216): eno (A6W6X2)
- Klebsiella pneumoniae subsp. pneumoniae (strain ATCC 700721 / MGH 78578): eno (A6TD53)
- Klebsiella variicola (strain 342) (Klebsiella pneumoniae): eno (B5XV19)
- Kluyveromyces lactis (strain ATCC 8585 / CBS 2359 / DSM 70799 / NBRC 1267 / NRRL Y-1140 / WM37) (Yeast) (Candida sphaerica): ENO (Q70CP7)
- Kocuria rhizophila (strain ATCC 9341 / DSM 348 / NBRC 103217 / DC2201): eno (B2GM13)
- Koribacter versatilis (strain Ellin345): eno (Q1ISS7)
- Lachnoclostridium phytofermentans (strain ATCC 700394 / DSM 18823 / ISDg) (Clostridium phytofermentans): eno (A9KQ46)
- Lachnospira eligens (strain ATCC 27750 / DSM 3376 / VPI C15-48 / C15-B4) (Eubacterium eligens): eno (C4Z1M9)
- Lacticaseibacillus casei (strain BL23) (Lactobacillus casei): eno (B3WCW7)
- Lacticaseibacillus paracasei (strain ATCC 334 / BCRC 17002 / CCUG 31169 / CIP 107868 / KCTC 3260 / NRRL B-441) (Lactobacillus paracasei): eno (Q03AK4)
- Lactiplantibacillus plantarum (strain ATCC BAA-793 / NCIMB 8826 / WCFS1) (Lactobacillus plantarum): eno1 (Q88YH3), eno2 (Q88VW2)
- Lactobacillus acidophilus (strain ATCC 700396 / NCK56 / N2 / NCFM): eno (Q5FKM6)
- Lactobacillus delbrueckii subsp. bulgaricus (strain ATCC 11842 / DSM 20081 / BCRC 10696 / JCM 1002 / NBRC 13953 / NCIMB 11778 / NCTC 12712 / WDCM 00102 / Lb 14): eno (Q1G9S9)
- Lactobacillus delbrueckii subsp. bulgaricus (strain ATCC BAA-365 / Lb-18): eno (Q049Y3)
- Lactobacillus gasseri (strain ATCC 33323 / DSM 20243 / BCRC 14619 / CIP 102991 / JCM 1131 / KCTC 3163 / NCIMB 11718 / NCTC 13722 / AM63): eno1 (Q043Z5), eno2 (Q042F4)
- Lactobacillus helveticus (strain DPC 4571): eno (A8YUV4)
- Lactobacillus johnsonii (strain CNCM I-12250 / La1 / NCC 533): eno1 (Q74K78), eno2 (Q74J64), eno3 (Q74IV0)
- Lactococcus lactis subsp. cremoris (strain MG1363): eno (A2RIX1)
- Lactococcus lactis subsp. cremoris (strain SK11): eno1 (Q032H8), eno2 (Q030Y9)
- Lactococcus lactis subsp. lactis (strain IL1403) (Streptococcus lactis): eno1 (Q9CHS7), eno2 (Q9CIT0)
- Laribacter hongkongensis (strain HLHK9): eno (C1DCC3)
- Latilactobacillus sakei subsp. sakei (strain 23K) (Lactobacillus sakei subsp. sakei): eno (Q38Y18)
- Lawsonia intracellularis (strain PHE/MN1-00): eno (Q1MS78)
- Legionella pneumophila (strain Corby): eno (A5IDM2)
- Legionella pneumophila (strain Lens): eno (Q5WV02)
- Legionella pneumophila (strain Paris): eno (Q5X3L4)
- Legionella pneumophila subsp. pneumophila (strain Philadelphia 1 / ATCC 33152 / DSM 7513): eno (Q5ZTX1)
- Leifsonia xyli subsp. xyli (strain CTCB07): eno (Q6ADR6)
- Leptospira biflexa serovar Patoc (strain Patoc 1 / ATCC 23582 / Paris): eno (B0SRL5)
- Leptospira biflexa serovar Patoc (strain Patoc 1 / Ames): eno (B0S8S8)
- Leptospira borgpetersenii serovar Hardjo-bovis (strain JB197): eno (Q04SI9)
- Leptospira borgpetersenii serovar Hardjo-bovis (strain L550): eno (Q050L5)
- Leptospira interrogans serogroup Icterohaemorrhagiae serovar Lai (strain 56601): eno (Q8F4T8)
- Leptospira interrogans serogroup Icterohaemorrhagiae serovar copenhageni (strain Fiocruz L1-130): eno (Q72QZ8)
- Leptothrix cholodnii (strain ATCC 51168 / LMG 8142 / SP-6) (Leptothrix discophora (strain SP-6)): eno (B1Y4K4)
- Leuconostoc citreum (strain KM20): eno (B1MVW3)
- Leuconostoc mesenteroides subsp. mesenteroides (strain ATCC 8293 / DSM 20343 / BCRC 11652 / CCM 1803 / JCM 6124 / NCDO 523 / NBRC 100496 / NCIMB 8023 / NCTC 12954 / NRRL B-1118 / 37Y): eno (Q03ZK4)
- Levilactobacillus brevis (strain ATCC 367 / BCRC 12310 / CIP 105137 / JCM 1170 / LMG 11437 / NCIMB 947 / NCTC 947) (Lactobacillus brevis): eno (Q03SL5)
- Ligilactobacillus salivarius (strain UCC118) (Lactobacillus salivarius): eno (Q1WSY0)
- Limosilactobacillus fermentum (strain NBRC 3956 / LMG 18251) (Lactobacillus fermentum): eno (B2GAM0)
- Listeria innocua serovar 6a (strain ATCC BAA-680 / CLIP 11262): eno (P64075)
- Listeria monocytogenes serotype 1/2a (strain 10403S): eno (A0A0H3GN27)
- Listeria monocytogenes serotype 4a (strain HCC23): eno (B8DDA1)
- Listeria monocytogenes serotype 4b (strain CLIP80459): eno (C1KY94)
- Listeria monocytogenes serotype 4b (strain F2365): eno (Q71WX1)
- Listeria monocytogenes serovar 1/2a (strain ATCC BAA-679 / EGD-e): eno (P64074)
- Listeria welshimeri serovar 6b (strain ATCC 35897 / DSM 20650 / CCUG 15529 / CIP 8149 / NCTC 11857 / SLCC 5334 / V8): eno (A0ALD9)
- Lysinibacillus sphaericus (strain C3-41): eno (B1HVS4)
- Macaca fascicularis (Crab-eating macaque) (Cynomolgus monkey): ENO1 (Q4R5L2)
- Macrococcoides caseolyticum (strain JCSC5402) (Macrococcus caseolyticus): eno (B9EAH1)
